MNXR182603: Digalactosyldiacylglycerol synthase

Reaction: UDP + 1-18:3-2-16:0-digalactosyldiacylglycerol = UDP-alpha-D-galactose + 1-(9Z-octadecenoyl)-2-hexadecanoyl-3-beta-D-galactosyl-sn-glycerol
Not balanced or not checked.
EC numbers: 2.4.1.241 (digalactosyldiacylglycerol synthase)

The same reaction in each source database:
- ModelSEED rxn38913 (Digalactosyldiacylglycerol synthase; RXN-1225.c.chlamyexp.CPD-2187_CPD-8162): UDP-galactose + 1-(9Z-octadecenoyl)-2-hexadecanoyl-3-O-beta-D-galactosyl-sn-glycerol = UDP + 4 H+ + 1-18:3-2-16:0-digalactosyldiacylglycerol
